EC 4.2.1.91: arogenate dehydratase (BRENDA) (part 2 of 2)
Reaction: L-arogenate = L-phenylalanine + H2O + CO2

Protein in Pseudomonas aeruginosa: ATCC 15692 [Zamir 1985]; studied in [Fischer 1987, Obmolova 1993]; pheC (Q01269) [Zhao 1992, Zhao 1993, Tam 1993]
Natural substrates and products in Pseudomonas aeruginosa: L-arogenate -> L-phenylalanine + CO2 + H2O [Zamir 1985, Fischer 1987]; L-arogenate -> L-phenylalanine + CO2 + H2O (biosynthetic pathway of phenylalanine) [Zhao 1992]; L-arogenate -> L-phenylalanine + H2O + CO2 [Zhao 1992, Zhao 1993, Tam 1993]
Substrates and products in Pseudomonas aeruginosa: prephenate -> phenylpyruvate + CO2 + H2O [Fischer 1987, Zhao 1992]; specific activity ratio of prephenate dehydratase to arogenate dehydratase activity is 3:1 [Zhao 1992]; prephenate -> phenylpyruvate + H2O + CO2 (pH 7.5, 37°C) [Zhao 1992]; L-arogenate -> L-phenylalanine + H2O + CO2 (37°C) [Zhao 1993]
Inhibitors (-) in Pseudomonas aeruginosa: not feedback inhibited by L-phenylalanine [Zamir 1985, Fischer 1987]; L-arogenate (competitive inhibition of prephenate dehydratase activity; competitive to prephenate; reaction with prephenate is inhibited) [Zhao 1992]; prephenate (competitive inhibition; competitive to L-arogenate; reaction with L-arogenate is inhibited) [Zhao 1992]
Ki in Pseudomonas aeruginosa: 0.2 mM for L-arogenate [Zhao 1992]; 0.2 mM for L-arogenate (pH 7.5, 37°C) [Zhao 1992]; 0.2 mM for L-arogenate (pH 7.5, 22°C) [Zhao 1992]; 0.4 mM for prephenate [Zhao 1992]; 0.4 mM for prephenate (pH 7.5, 37°C) [Zhao 1992]; 0.4 mM for prephenate (pH 7.5, 22°C) [Zhao 1992]
KM in Pseudomonas aeruginosa: 0.19 mM for L-arogenate (enzyme purified directly from Pseudomonas aeruginosa) [Zhao 1992]; 0.22 mM for L-arogenate (pH 7.5, 37°C) [Zhao 1992]; 0.22 mM for L-arogenate (pH 7.5, 22°C) [Zhao 1992]; 0.22 mM for L-arogenate (recombinant protein, purified from Escherichia coli) [Zhao 1992]; 0.4 mM for prephenate (enzyme purified directly from Pseudomonas aeruginosa) [Zhao 1992]; 0.42 mM for prephenate (pH 7.5, 37°C) [Zhao 1992]; 0.42 mM for prephenate (pH 7.5, 22°C) [Zhao 1992]; 0.42 mM for prephenate (recombinant protein, purified from Escherichia coli) [Zhao 1992]
Specific activity in Pseudomonas aeruginosa: 0.0483 µmol/min/mg (L-arogenate dehydratase activity) [Zhao 1992]; 0.158 µmol/min/mg (prephenate dehydratase activity) [Zhao 1992]; 102.8 µmol/min/mg (purified recombinant enzyme, with L-arogenate as substrate) [Zhao 1992]; 307.7 µmol/min/mg (purified recombinant enzyme, with prephenate as substrate) [Zhao 1992]
Localisation in Pseudomonas aeruginosa: periplasm [Zhao 1993, Tam 1993]
Subunits in Pseudomonas aeruginosa: dimer (2 * 29500, SDS-PAGE, homodimer) [Zhao 1992]; dimer (2 * 29500, SDS-PAGE, gel filtration) [Zhao 1992]; dimer (2 * 30480, calculated from amino acis sequence) [Zhao 1992]; dimer (2 * 30480, calculated, 2 * 29500, SDS-PAGE) [Zhao 1992]; x * 28000, SDS-PAGE [Zhao 1993]; dimer (crystallization data) [Obmolova 1993]
Molecular weight in Pseudomonas aeruginosa: 29500 Da (2 * 29500, SDS-PAGE, homodimer) [Zhao 1992]; 29500 Da (2 * 29500, SDS-PAGE, gel filtration) [Zhao 1992]; 29500 Da (2 * 30480, calculated, 2 * 29500, SDS-PAGE) [Zhao 1992]; 30480 Da (calculated from cloned gene pheC) [Zhao 1992]; 30480 Da (2 * 30480, calculated from amino acis sequence) [Zhao 1992]; 72000 Da (gel filtration) [Zhao 1992, Zhao 1993]; 28000 Da (x * 28000, SDS-PAGE) [Zhao 1993]
Cloning in Pseudomonas aeruginosa: expression in Escherichia coli [Zhao 1992, Zhao 1993]; pheC cloned and expressed by functional complementation of a pheA auxotroph of Escherichia coli [Zhao 1992]
Purification in Pseudomonas aeruginosa: partially [Fischer 1987]; native and recombinant enzyme [Zhao 1992]; recombinant protein [Zhao 1992, Obmolova 1993]; to electrophoretic homogeneity [Zhao 1992]
Names used in Pseudomonas aeruginosa: cyclohexadienyl dehydratase [Fischer 1987, Zhao 1992, Zhao 1993, Tam 1993]; arogenate dehydratase [Zhao 1992, Zhao 1993]; prephenate dehydratase [Zhao 1992]

Protein in Petunia x hybrida: ADT1 (D3U715), ADT2 (D3U716), ADT3 (D3U717) [Maeda 2010]
Substrates and products in Petunia x hybrida: L-arogenate -> L-phenylalanine + CO2 + H2O [Maeda 2010]; L-arogenate -> L-phenylalanine + CO2 + H2O (ADT1 shows strict substrate specificity toward arogenate, although with the lowest catalytic efficiency among the three ADTs) [Maeda 2010]; prephenate -> phenylpyruvate + CO2 + H2O [Maeda 2010]
KM in Petunia x hybrida: 0.0488 mM for L-arogenate (at 37°C, in 250 mM Na-phosphate buffer, pH 8.2, 1 mM EDTA) [Maeda 2010]; 0.0667 mM for L-arogenate (at 37°C, in 250 mM Na-phosphate buffer, pH 8.2, 1 mM EDTA) [Maeda 2010]; 0.179 mM for L-arogenate (at 37°C, in 250 mM Na-phosphate buffer, pH 8.2, 1 mM EDTA) [Maeda 2010]; 0.4658 mM for prephenate (at 37°C, in 250 mM Na-phosphate buffer, pH 8.2, 1 mM EDTA) [Maeda 2010]; 0.752 mM for prephenate (at 37°C, in 250 mM Na-phosphate buffer, pH 8.2, 1 mM EDTA) [Maeda 2010]
kcat in Petunia x hybrida: 0.012 s-1 for prephenate (at 37°C, in 250 mM Na-phosphate buffer, pH 8.2, 1 mM EDTA) [Maeda 2010]; 0.06 s-1 for prephenate (at 37°C, in 250 mM Na-phosphate buffer, pH 8.2, 1 mM EDTA) [Maeda 2010]; 0.194 s-1 for L-arogenate (at 37°C, in 250 mM Na-phosphate buffer, pH 8.2, 1 mM EDTA) [Maeda 2010]; 0.267 s-1 for L-arogenate (at 37°C, in 250 mM Na-phosphate buffer, pH 8.2, 1 mM EDTA) [Maeda 2010]; 1.231 s-1 for L-arogenate (at 37°C, in 250 mM Na-phosphate buffer, pH 8.2, 1 mM EDTA) [Maeda 2010]
kcat/KM in Petunia x hybrida: 0.03 mM-1 s-1 for prephenate (at 37°C, in 250 mM Na-phosphate buffer, pH 8.2, 1 mM EDTA) [Maeda 2010]; 0.08 mM-1 s-1 for prephenate (at 37°C, in 250 mM Na-phosphate buffer, pH 8.2, 1 mM EDTA) [Maeda 2010]; 1.48 mM-1 s-1 for L-arogenate (at 37°C, in 250 mM Na-phosphate buffer, pH 8.2, 1 mM EDTA) [Maeda 2010]; 4 mM-1 s-1 for L-arogenate (at 37°C, in 250 mM Na-phosphate buffer, pH 8.2, 1 mM EDTA) [Maeda 2010]; 18.51 mM-1 s-1 for L-arogenate (at 37°C, in 250 mM Na-phosphate buffer, pH 8.2, 1 mM EDTA) [Maeda 2010]
Function in Petunia x hybrida: malfunction (ADT1 suppression leads to downregulation of carbon flux toward shikimic acid, but exogenous supply of shikimate bypasses this negative regulation and results in elevated arogenate accumulation) [Maeda 2010]
Expression in Petunia x hybrida: down-regulated (ADT1 suppression via RNA interference in petunia petals significantly reduces ADT activity, levels of Phe, and downstream phenylpropanoid/benzenoid volatiles, whereby arogenate levels are unaltered, while shikimate and Trp levels are decreased in transgenic petals) [Maeda 2010]; up-regulated (ADT1 exhibits the highest level of expression in corolla and tube, the scentproducing parts of petunia flowers. In corolla, the ADT1 transcript levels exceed those of ADT2 and ADT3 by 88- and 10fold, respectively. ADT1 expression is positively correlated with endogenous Phe levels throughout flower development) [Maeda 2010]; up-regulated (in corolla, the ADT1 transcript levels exceed those of ADT2 and ADT3 by 88- and 10fold, respectively) [Maeda 2010]
Localisation in Petunia x hybrida: chloroplast [Maeda 2010]
Source tissue in Petunia x hybrida: flower [Maeda 2010]; leaf [Maeda 2010]; petal [Maeda 2010]; stem (only ADT1 and ADT3) [Maeda 2010]
Molecular weight in Petunia x hybrida: 43400 Da (sequence analysis) [Maeda 2010]; 45900 Da (sequence analysis) [Maeda 2010]; 47300 Da (sequence analysis) [Maeda 2010]
Cloning in Petunia x hybrida: coding regions corresponding to mature ADT protein (lacking the N-terminal plastid transit peptides) subcloned into the expression vector pET-28a, which contains an N-terminal 6xHis tag. Recombinant protein expressed in Escherichia coli Rosetta cells [Maeda 2010]
Purification in Petunia x hybrida: by fast protein liquid chromatography and gel filtration [Maeda 2010]
Names used in Petunia x hybrida: ADT1 [Maeda 2010]; ADT2 [Maeda 2010]; ADT3 [Maeda 2010]; arogenate dehydratase1 [Maeda 2010]; arogenate dehydratase2 [Maeda 2010]; arogenate dehydratase3 [Maeda 2010]

Protein in Oryza sativa: MTR1 (A8CF65) (Oryza sativa subsp. japonica (Rice)) [Yamada 2008]; studied in [Wakasa 2009]
Substrates and products in Oryza sativa: L-arogenate -> L-phenylalanine + H2O + CO2 (bifunctional enzyme, PDT activity with prephenate and ADT activity with arogenate) [Yamada 2008]; L-arogenate -> L-phenylalanine + CO2 + H2O (prefers arogenate as substrate, its catalytic efficiency with arogenate is about 10fold higher than that with prephenate) [Wakasa 2009]; prephenate -> phenylpyruvate + CO2 + H2O [Wakasa 2009]
Inhibitors (-) in Oryza sativa: L-phenylalanine [Yamada 2008]; wild-type enzyme is sensitive to feedback inhibition by Phe, but the mutant enzyme encoded by mtr1-D is relatively insensitive [Wakasa 2009]
Ki in Oryza sativa: 7.36 mM for L-phenylalanine (wild-type, rice ADT is a bifunctional enzyme) [Yamada 2008]; 61.5 mM for L-phenylalanine (mutant enzyme S298I, rice ADT is a bifunctional enzyme) [Yamada 2008]
IC50 in Oryza sativa: L-phenylalanine more than 0.5 [Yamada 2008]; 0.016 mM for L-phenylalanine (wild-type, rice ADT is a bifunctional enzyme) [Yamada 2008]
KM in Oryza sativa: 0.12 mM for arogenate (wild-type, rice ADT is a bifunctional enzyme) [Yamada 2008]; 0.17 mM for arogenate (mutant S298I, rice ADT is a bifunctional enzyme) [Yamada 2008]
Function in Oryza sativa: malfunction (the rice mtr1 mutant accumulates Phe and Trp. Calli overexpressing mtr1 mutant show elevated levels of Phe, Trp, phenylpropanoids and an indole alkaloid, and is resistant to 5-methyltryptophan treatment. Mtr1 mutants display the same short culm and reduced spikelet number that are observed in transgenic rice accumulating Trp, but Mtr1 mutants show slightly better germination frequency and spikelet fertility) [Wakasa 2009]; metabolism (Mtr1 encoding enzyme ADT/PDT catalyzes the final reaction in Phe biosynthesis and is critical for regulating the size of Phe pool in plant cells. Mtr1 callus contains a high level of secondary metabolites including phenylpropanoids and indole alkaloid, but these do not have a significant effect on the rest of the plant's morphological and other agronomic characteristics) [Wakasa 2009]
Localisation in Oryza sativa: chloroplast [Yamada 2008]
Source tissue in Oryza sativa: callus [Wakasa 2009]; pollen [Wakasa 2009]
Variants in Oryza sativa: S298I (mutant Mtr1) [Yamada 2008]
Cloning in Oryza sativa: overexpression of the mutant gene in rice calli [Wakasa 2009]
Application in Oryza sativa: industry (fine tuning of the feedback sensitivity of ADT may be effective to establish a line that accumulate Phe at a high concentration) [Wakasa 2009]
Names used in Oryza sativa: AdT (bifunctional enzyme, PDT activity with prephenate and ADT activity with arogenate) [Yamada 2008]; arogenate dehydratase (bifunctional enzyme, PDT activity with prephenate and ADT activity with arogenate) [Yamada 2008]; ADT/PDT [Wakasa 2009]; arogenate dehydratase/prephenate dehydratase [Wakasa 2009]; Mtr1 [Wakasa 2009]

Protein in Sorghum bicolor: ATX2752 [Siehl 1988]
Natural substrates and products in Sorghum bicolor: L-arogenate -> L-phenylalanine + CO2 + H2O (biosynthetic pathway of phenylalanine) [Siehl 1988]
Substrates and products in Sorghum bicolor: L-arogenate -> L-phenylalanine + CO2 + H2O [Siehl 1988]; does not accept prephenate as substrate [Siehl 1988]
Activators (+) in Sorghum bicolor: D-phenylalanine (activity stimulated by, reaction rate 105%) [Siehl 1988]; D-tyrosine (activity stimulated by, reaction rate 102%) [Siehl 1988]; p-hydroxy-phenylacetonitrile (activity stimulated by, reaction rate 104%) [Siehl 1988]
Inhibitors (-) in Sorghum bicolor: L-phenylalanine (competitive inhibition) [Siehl 1988]
Ki in Sorghum bicolor: 0.024 mM for L-phenylalanine (pH 8.0, 22°C) [Siehl 1988]
KM in Sorghum bicolor: 0.1 mM for L-arogenate (pH 8.0, 22°C, 0.01 mM tyrosine) [Siehl 1988]; 0.32 mM for L-arogenate (pH 8.0, 22°C) [Siehl 1988]
Specific activity in Sorghum bicolor: 0.00425 µmol/min/mg [Siehl 1988]
Source tissue in Sorghum bicolor: seedling [Siehl 1988]
pH optimum in Sorghum bicolor: 7.5-8.5 [Siehl 1988]
pH stability in Sorghum bicolor: 9 (rate declines at pH 9.0 and above) [Siehl 1988]
Storage in Sorghum bicolor: -20°C, overnight dialysis against 100 mM Epps, pH 8.0, 20% ethylene glycol, 0.1 mM EDTA, 2 mM DTT, activity is stable for 6 months [Siehl 1988]
Names used in Sorghum bicolor: cyclohexadienyl dehydratase [Siehl 1988]

Protein in Brevundimonas diminuta: ATCC 13184 and ATCC 11568 [Zamir 1985, Fischer 1987]
Natural substrates and products in Brevundimonas diminuta: L-arogenate -> L-phenylalanine + CO2 + H2O [Zamir 1985, Fischer 1987]
Substrates and products in Brevundimonas diminuta: does not accept prephenate as substrate [Fischer 1987]
Inhibitors (-) in Brevundimonas diminuta: beta-2-Thienylalanine [Zamir 1985, Fischer 1987]; L-phenylalanine [Zamir 1985]; p-Fluorophenylalanine [Zamir 1985, Fischer 1987]; L-phenylalanine (feedback inhibition) [Fischer 1987]
KM in Brevundimonas diminuta: 0.63 mM for L-arogenate [Zamir 1985]; 0.63 mM for L-arogenate (pH 7.5, 37°C, ATCC 13184) [Fischer 1987]
Specific activity in Brevundimonas diminuta: 0.0012 µmol/min/mg (crude extract) [Zamir 1985]; 0.0063 µmol/min/mg (ATCC 13184) [Zamir 1985, Fischer 1987]
pH optimum in Brevundimonas diminuta: 7-8.5 (ATCC 13184) [Zamir 1985]; 7-8 (ATCC 13184) [Fischer 1987]
pH stability in Brevundimonas diminuta: 8.2 (ATCC 13184, activity declines sharply above) [Zamir 1985, Fischer 1987]
Storage in Brevundimonas diminuta: -80°C, enzyme activity in crude extract is stable for at least 1 month [Zamir 1985]
Purification in Brevundimonas diminuta: partially [Zamir 1985, Fischer 1987]

Protein in Pantoea agglomerans: ATCC 33243 [Xia 1991, Ahmad 1987]
Natural substrates and products in Pantoea agglomerans: L-arogenate -> L-phenylalanine + CO2 + H2O [Xia 1991, Ahmad 1987]
Substrates and products in Pantoea agglomerans: prephenate -> phenylpyruvate + CO2 + H2O [Xia 1991, Ahmad 1987]
Inhibitors (-) in Pantoea agglomerans: L-arogenate (competitive inhibition of prephenate dehydratase activity) [Xia 1991]; prephenate (competitive inhibition) [Xia 1991]
KM in Pantoea agglomerans: 0.09 mM for L-arogenate (pH 7.2, 37°C, 0.01 mM tyrosine) [Xia 1991]; 0.17 mM for prephenate (pH 7.2, 37°C) [Xia 1991]
Specific activity in Pantoea agglomerans: 23.68 µmol/min/mg (L-arogenate dehydratase activity) [Xia 1991]; 29.4 µmol/min/mg (prephenate dehydratase activity) [Xia 1991]
Subunits in Pantoea agglomerans: tetramer (4 * 18000, SDS-PAGE) [Xia 1991]
Molecular weight in Pantoea agglomerans: 18000 Da (4 * 18000, SDS-PAGE) [Xia 1991]; 73000 Da (gel filtration) [Xia 1991]
Names used in Pantoea agglomerans: CDT [Xia 1991]; cyclohexadienyl dehydratase [Xia 1991, Ahmad 1987]

Protein in Xanthomonas campestris: studied in [Fischer 1987]
Natural substrates and products in Xanthomonas campestris: L-arogenate -> L-phenylalanine + CO2 + H2O [Fischer 1987]
Substrates and products in Xanthomonas campestris: prephenate -> phenylpyruvate + CO2 + H2O [Fischer 1987]
Inhibitors (-) in Xanthomonas campestris: not feedback inhibited by L-phenylalanine [Fischer 1987]
Purification in Xanthomonas campestris: partially [Fischer 1987]
Names used in Xanthomonas campestris: cyclohexadienyl dehydratase [Fischer 1987]

Protein in Euglena gracilis: studied in [Fischer 1987]
Natural substrates and products in Euglena gracilis: L-arogenate -> L-phenylalanine + CO2 + H2O [Fischer 1987]
Substrates and products in Euglena gracilis: does not accept prephenate as substrate [Fischer 1987]
Inhibitors (-) in Euglena gracilis: L-phenylalanine (feedback inhibition) [Fischer 1987]
Purification in Euglena gracilis: partially [Fischer 1987]

Protein in Sorghum bicolor ATX2752: ATX2752 [Siehl 1988]
Natural substrates and products in Sorghum bicolor ATX2752: L-arogenate -> L-phenylalanine + CO2 + H2O (biosynthetic pathway of phenylalanine) [Siehl 1988]
Substrates and products in Sorghum bicolor ATX2752: L-arogenate -> L-phenylalanine + CO2 + H2O [Siehl 1988]; does not accept prephenate as substrate [Siehl 1988]

Protein in Chlorella sorokiniana: unicellular chlorophyte alga [Bonner 1995]
Substrates and products in Chlorella sorokiniana: prephenate -> phenylpyruvate + CO2 + H2O [Bonner 1995]
Names used in Chlorella sorokiniana: AGN dehydratase [Bonner 1995]

Protein in Nicotiana sylvestris: studied in [Bonner 1995]
Specific activity in Nicotiana sylvestris: 0.0006 µmol/min/mg [Bonner 1995]
Names used in Nicotiana sylvestris: AGN dehydratase [Bonner 1995]

Protein in Klebsiella pneumoniae: ATCC 25304 [Zamir 1988]
Substrates and products in Klebsiella pneumoniae: prephenate -> phenylpyruvate + CO2 + H2O [Zamir 1988]; prephenyl lactate -> phenyllactate + CO2 + H2O (D-beta-(1-carboxy-4-hydroxy-2,5-cyclohexadiene-1-yl)-lactic acid, isolated from Neurospora crassa) [Zamir 1988]

Protein in Arabidopsis thaliana Col-0: ADT5 (Q9FNJ8), ADT1 (Q9SA96), ADT6 (Q9SGD6), ADT2 (Q9SSE7), ADT3 (Q9ZUY3) (ADT6 (Q9SGD6): termed chloroplastic, but the CFP-ADT6 pattern shows a cytosolic distribution) [Bross 2017]
Natural substrates and products in Arabidopsis thaliana Col-0: L-arogenate -> L-phenylalanine + H2O + CO2 [Bross 2017]

Protein in no activity in Acinetobacter calcoaceticus: studied in [Ahmad 1987]

References:
[Xia 1991] Xia, T.; Ahmad, S.; Zhao, G.; Jensen, R.A. A single cyclohexadienyl dehydratase specifies the prephenate dehydratase and arogenate dehydratase components of one of two independent pathways to L-phenylalanine in Erwinia herbicola (1991), Arch. Biochem. Biophys., 286, 461-465.
[Bonner 1995] Bonner, C.A.; Fischer, R.S.; Schmidt, R.R.; Miller, P.W.; Jensen, R.A. Distinctive enzymes of aromatic amino acid biosynthesis that are highly conserved in land plants are also present in the chlorophyte alga Chlorella sorokiniana (1995), Plant Cell Physiol., 36, 1013-1022.
[Zamir 1985] Zamir, L.O.; Tiberio, R.; Fiske, M.; Berry, A.; Jensen, R.A. Enzymatic and nonenzymatic dehydration reactions of L-arogenate (1985), Biochemistry, 24, 1607-1612.
[Ahmad 1987] Ahmad, S.; Jensen, R.A. A simple spectrophotometric assay for arogenate dehydratase (1987), Anal. Biochem., 163, 107-111.
[Fischer 1987] Fischer, R.; Jensen, R. Arogenate dehydratase (1987), Methods Enzymol., 142, 495-502.
[Siehl 1988] Siehl, D.L.; Conn, E.E. Kinetic and regulatory properties of arogenate dehydratase in seedlings of Sorghum bicolor (L.) Moench (1988), Arch. Biochem. Biophys., 260, 822-829.
[Zamir 1988] Zamir, L.O.; Tiberio, R.; Devor, K.A.; Sauriol, F.; Ahmad, S.; Jensen, R.A. Structure of D-prephenyllactate. A carboxycyclohexadienyl metabolite from Neurospora crassa (1988), J. Biol. Chem., 263, 17284-17290.
[Zhao 1992] Zhao, G.; Xia, T.; Fischer, R.S.; Jensen, R.A. Cyclohexadienyl dehydratase from Pseudomonas aeruginosa. Molecular cloning of the gene and characterization of the gene product (1992), J. Biol. Chem., 267, 2487-2493.
[Zhao 1993] Zhao, G.; Xia, T.; Aldrich, H.; Jensen, R.A. Cyclohexadienyl dehydratase from Pseudomonas aeruginosa is a periplasmic protein (1993), J. Gen. Microbiol., 139, 807-813.
[Obmolova 1993] Obmolova, G.; Teplyakov, A.; Xia, T.; Jensen, R. Preliminary crystallographic study of cyclohexadienyl dehydratase from Pseudomonas aeruginosa (1993), J. Mol. Biol., 232, 992-994.
[Tam 1993] Tam, R.; Saier, M.H., Jr. A bacterial periplasmic receptor homologue with catalytic activity: cyclohexadienyl dehydratase of Pseudomonas aeruginosa is homologous to receptors specific for polar amino acids (1993), Res. Microbiol., 144, 165-169.
[Yamada 2008] Yamada, T.; Matsuda, F.; Kasai, K.; Fukuoka, S.; Kitamura, K.; Tozawa, Y.; Miyagawa, H.; Wakasa, K. Mutation of a rice gene encoding a phenylalanine biosynthetic enzyme results in accumulation of phenylalanine and tryptophan (2008), Plant Cell, 20, 1316-1329.
[Wakasa 2009] Wakasa, K.; Ishihara, A. Metabolic engineering of the tryptophan and phenylalanine biosynthetic pathways in rice (2009), Plant Biotechnol., 26, 523-533.
[Maeda 2010] Maeda, H.; Shasany, A.K.; Schnepp, J.; Orlova, I.; Taguchi, G.; Cooper, B.R.; Rhodes, D.; Pichersky, E.; Dudareva, N. RNAi suppression of arogenate dehydratase1 reveals that phenylalanine is synthesized predominantly via the arogenate pathway in petunia petals (2010), Plant Cell, 22, 832-849.
[Bross 2017] Bross, C.D.; Howes, T.R.; Abolhassani Rad, S.; Kljakic, O.; Kohalmi, S.E. Subcellular localization of Arabidopsis arogenate dehydratases suggests novel and non-enzymatic roles (2017), J. Exp. Bot., 68, 1425-1440 .